Pathway: 2-deoxy-D-ribose 1-phosphate degradation
Organism: Staphylococcus epidermidis (strain ATCC 35984 / DSM 28319 / BCRC 17069 / CCUG 31568 / BM 3577 / RP62A)

Class: Carbohydrate degradation

Sub-pathway: D-glyceraldehyde 3-phosphate and acetaldehyde from 2-deoxy-alpha-D-ribose 1-phosphate
Step 1 of 2: Phosphopentomutase, gene deoB (SERP1743), UniProt Q5HM86, EC 5.4.2.7
  2-deoxy-alpha-D-ribose 1-phosphate = 2-deoxy-D-ribose 5-phosphate [RHEA:27658]
  alpha-D-ribose 1-phosphate = D-ribose 5-phosphate [RHEA:18793]
  Cofactors: Mn(2+)
  Location: Cytoplasm
  Function: Isomerase that catalyzes the conversion of deoxy-ribose 1-phosphate (dRib-1-P) and ribose 1-phosphate (Rib-1-P) to deoxy-ribose 5-phosphate (dRib-5-P) and ribose 5-phosphate (Rib-5-P), respectively.
  Evidence for the pathway: by sequence model
Step 2 of 2: Deoxyribose-phosphate aldolase, gene deoC (SERP1745), UniProt Q5HM84, EC 4.1.2.4
  2-deoxy-D-ribose 5-phosphate = D-glyceraldehyde 3-phosphate + acetaldehyde [RHEA:12821]
  Location: Cytoplasm
  Evidence for the pathway: by sequence model
